EC 1.7.1.5: hyponitrite reductase (BRENDA)
Reaction: 2 hydroxylamine + 2 NAD+
Synonyms: EC 1.6.6.6, NADH2:hyponitrite oxidoreductase

Medina, A.; Nicholas, D.J.D. Hyponitrite reductase in Neurospora (1957), Nature, 179, 533 - 534.
Organisms: Neurospora crassa
Protein: wild type 5279a, macroconidial
Substrates and products: hyponitrite + NAD+ -> hydroxylamine + NADH
Cofactors: flavin (flavoprotein); NAD+
Metals and ions: metalloprotein
Inhibitors (-): 2,2'-Diquinolyl; 2,6-dinitrophenol; Hydrazine sulfate; p-chloromercuribenzoate; potassium cyanide